Reaction: L-Glutamate + D-erythro-1-(Imidazol-4-yl)glycerol 3-phosphate <-> L-Glutamine + 5'-Phospho-D-1-ribulosylformimine (SABIO-RK)